Pyrene + Oxygen <=> cis-4,5-Dihydroxy-4,5-dihydropyrene
KEGG reaction R09161

Equation
Pyrene + Oxygen <=> cis-4,5-Dihydroxy-4,5-dihydropyrene

Compounds
* Oxygen (C00007, O2)
* Pyrene (C14335, C16H10)
* cis-4,5-Dihydroxy-4,5-dihydropyrene (C18249, C16H12O2)

Substrate-product pairs
* Pyrene / cis-4,5-Dihydroxy-4,5-dihydropyrene (RC02453)

Pathways
* Polycyclic aromatic hydrocarbon degradation (map00624)
* Microbial metabolism in diverse environments (map01120)

Enzymes
* (EC 1.14.-.-)

Comment
* pyrene dioxygenase
